# CENPU
Type: protein
Organism: Homo sapiens
Identifier: Q71F23
Protein name: Centromere protein U

Curated causal relations that act on it:
PLK1 (Serine/threonine-protein kinase PLK1) down-regulates CENPU by phosphorylation at Thr78 (FDPPLHStAIYADEE), Ser77 (TFDPPLHsTAIYADE).
  Evidence (PMID 17081991; Homo sapiens): S77 and t78 of pbip1 are important for plk1-dependent pbip1 phosphorylation and degradation. Here, we demonstrate that a pbd-binding protein, pbip1, is crucial for recruiting plk1 to the interphase and mitotic kinetochores. Unprecedentedly, plk1 phosphorylated pbip1 at t78. Later in mitosis, plk1 also induced pbip1 degradation in a t78-dependent manner, thereby enabling itself to interact with other components critical for proper kinetochore functions